Iron-sulfur cluster biosynthesis in Psychromonas ingrahamii (strain DSM 17664 / CCUG 51855 / 37)

Class: Cofactor biosynthesis

Member: Cysteine desulfurase IscS, gene iscS (Ping_1324), UniProt A1SUI4, EC 2.8.1.7
  (sulfur carrier)-H + L-cysteine = (sulfur carrier)-SH + L-alanine [RHEA:43892]
  Cofactors: pyridoxal 5'-phosphate
  Location: Cytoplasm
  Function: Master enzyme that delivers sulfur to a number of partners involved in Fe-S cluster assembly, tRNA modification or cofactor biosynthesis. Catalyzes the removal of elemental sulfur atoms from cysteine to produce alanine. Functions as a sulfur delivery protein for Fe-S cluster synthesis onto IscU, an Fe-S scaffold assembly protein, as well as other S acceptor proteins.
  Evidence for the pathway: by sequence model
